Pathway figure: Multiple Faces of Dynamin-related Protein 1 and Its Role in Alzheimer’s Disease Pathogenesis
Paper: Multiple Faces of Dynamin-related Protein 1 and Its Role in Alzheimer’s Disease Pathogenesis. Ramesh Kandimalla, et al. Biochim Biophys Acta. ;1862(4):814-828. PMC5343673, F7

Caption: Amyloid beta peptide causes hyper activation of N-methyl-D-aspartate receptors, which triggers downstream pathways such as phosphorylated tau, cyclin-dependent kinase 5, dynamin-related protein 1 and GSK-3β. These events cause endocytosis of AMPA receptors as well as NMDARs through calcium ions. These pathways may lead to abnormalities in mitochondrial dynamics and bioenergetics and impaired long-term potentiation, and synaptic dysfunction in Alzheimer’s disease neurons. The p53-dependent apoptotic pathway mobilizes the pro-apoptotic protein Bax, in turn causes mitochondrial fragmentation during apoptosis by forming a complex with Drp1 and Mfn2 at fission sites. As a transcriptional regulator, p53 may also have a direct influence on the expression and function of proteins regulating mitochondrial morphology.
